MNXR114117: dihydrochelirubine:NADP+ oxidoreductase

Reaction: dihydrochelirubine (MNXM1555) + NADP(+) (MNXM5) = chelirubine (MNXM4518) + NADPH (MNXM738702)
Mass and charge balanced.
EC numbers: 1.3.1.107 (sanguinarine reductase)

The same reaction in each source database:
- KEGG R10801 (dihydrochelirubine:NADP+ oxidoreductase): Dihydrochelirubine + NADP+ <=> Chelirubine + NADPH + H+
- Rhea 41668: dihydrochelirubine + NADP(+) = chelirubine + NADPH
